ntm (ZFIN:ZDB-GENE-060421-6020)
GO-CAM causal activity model. Organism: Danio rerio.

Annotated activities:
- ntm has identical protein binding [direct assay: PMID 18296487]
- ntm has protein binding [physical interaction: PMID 18296487]